8-methylnonanoyl-coA (cpd48052) in ModelSEED biochemistry

formula C31H50N7O17P3S, charge -4, mass 917.754; SMILES CC(C)CCCCCCC(=O)SCCNC(=O)CCNC(=O)[C@H](O)C(C)(C)COP(=O)([O-])OP(=O)([O-])OC[C@H]1O[C@@H](n2cnc3c(N)ncnc32)[C@H](O)[C@@H]1OP(=O)([O-])[O-]; InChIKey IZGKEGDLGPLGRX-HSJNEKGZSA-J

MetaCyc CPD-23343

Formed in:
- ATP + CoA + 8-methylnonanoate <=> ADP + Phosphate + 8-methylnonanoyl-coA (rxn57252)
Consumed in:
- Vanillylamine + 8-methylnonanoyl-coA <=> CoA + H+ + Dihydrocapsaicin (rxn59693)